Reaction: D-Galactose <-> D-Tagatose (SABIO-RK)
MetaNetX Reaction: MNXR133564

Alicyclobacillus acidocaldarius: L-arabinose isomerase (EC 5.3.1.4), araA (Q2VMT2). Source: Characterization of a thermoacidophilic L-arabinose isomerase from Alicyclobacillus acidocaldarius: role of Lys-269 in pH optimum (PMID 16332764).
  - D-Galactose => D-Tagatose; rate law Michaelis-Menten; recombinant; pH 6, 65 °C; Vmax 0.000125 katal g^-1, Km(D-Galactose) 0.129 M, concentration(D-Galactose) 0.005 to 0.3 M
Geobacillus stearothermophilus: L-arabinose isomerase (EC 5.3.1.4), araA (Q9S467). Source: Cloning, purification and biochemical characterization of metallic-ions independent and thermoactive l-arabinose isomerase from the Bacillus stearothermophilus US100 strain (PMID 16386851).
  - D-Galactose => D-Tagatose; activated by Co2+, Mn2+; rate law Michaelis-Menten; recombinant; pH 7.5, 80 °C; Vmax 0.0001483 katal g^-1, concentration(D-Galactose) 0.0025 to 0.025 M, concentration(Co2+) 0.0002 M, Km(D-Galactose) 0.057 M, kcat/Km(D-Galactose) 141 M^-1 s^-1, concentration(Mn2+) 0.001 M
Lactobacillus plantarum: L-arabinose isomerase (EC 5.3.1.4), araA (A9J246). Source: Characterization of an l-arabinose isomerase from the Lactobacillus plantarum NC8 strain showing pronounced stability at acidic pH (PMID 18031349).
  - D-Galactose => D-Tagatose; rate law Michaelis-Menten; recombinant; pH 7.5, 60 °C; Km(D-Galactose) 0.0697 M, kcat 1.95 s^-1, kcat/Km(D-Galactose) 26.67 M^-1 s^-1, concentration(D-Galactose) 0.001 to 0.8 M, Vmax 0.0001167 mol s^-1 g^-1
Lactobacillus sakei: L-arabinose isomerase (EC 5.3.1.4), araA (Q38UH2). Source: The acid tolerant L-arabinose isomerase from the food grade Lactobacillus sakei 23K is an attractive D-tagatose producer (PMID 20688514).
  - D-Galactose => D-Tagatose; activated by Mg2+, Mn2+; recombinant; pH 5, 35 °C; concentration(D-Galactose) 0.001 to 0.8 M, concentration(Mn2+) 0.0008 M, Km(D-Galactose) 0.059 M, concentration(Mg2+) 0.0008 M, Vmax 0.001267 mol s^-1 g^-1, kcat/Km(D-Galactose) 171.7 M^-1 s^-1
Thermotoga maritima: L-arabinose isomerase (EC 5.3.1.4), araA (Q9WYB3). Source: Characterization of a thermostable L-arabinose (D-galactose) isomerase from the hyperthermophilic eubacterium Thermotoga maritima (PMID 15006759).
  - D-Galactose => D-Tagatose; cofactor Co2+, Mn2+; rate law Michaelis-Menten; recombinant; pH 7.5, 90 °C; kcat/Km(D-Galactose) 141.7 M^-1 s^-1, concentration(Mn2+) 0.005 M, Km(D-Galactose) 0.06 M, concentration(Co2+) 0.001 M, Vmax 0.0001483 mol s^-1 g^-1, concentration(D-Galactose) 0.001 to 0.8 M
Thermotoga neapolitana: L-arabinose isomerase (EC 5.3.1.4), araA (Q8RMB9). Source: Cloning, expression and characterization of L-arabinose isomerase from Thermotoga neapolitana: bioconversion of D-galactose to D-tagatose using the enzyme (PMID 12076797).
  - D-Galactose => D-Tagatose; cofactor Mn2+, Co2+; recombinant; pH 7, 85 °C; Km(D-Galactose) 0.25 M, kcat/Km(D-Galactose) 54 M^-1 s^-1, concentration(D-Galactose) 0.01 to 0.5 M, Vmax 0.0002383 katal g^-1, concentration(Co2+) 0.001 M, concentration(Mn2+) 0.001 M